Pyrrolidines
Homo sapiens, Comparative Toxicogenomics Database, MeSH D011759

Pyrrolidines analog binds to protein:
- CHRM2 (PMID 16539379)

Interactions in context:
- CYP1A2 protein affects the metabolism of Pyrrolidines (PMID 21053377)
- CYP2C19 protein affects the metabolism of Pyrrolidines (PMID 21053377)
- CYP2D6 protein affects the metabolism of Pyrrolidines (PMID 21053377)
